References for The Rhodobacter PorCa Porin (RPP) Family (TC 1.B.7)
============================================================

Burdman, S., R. De Mot, J. Vanderleyden, Y. Okon, and E. Jurkevitch. (2000). Identification and characterization of the omaA gene encoding the major outer membrane protein of Azospirillum brasilense. DNA Seq 11: 225-237.
Jeanteur, D., J.H. Lakey and F. Pattus (1991). The bacterial porin superfamily: sequence alignment and structure prediction. Mol. Microbiol. 5: 2153-2164.
Jeanteur, D., J.H. Lakey and F. Pattus (1994). The porin superfamily: diversity and common features. In: Bacterial Cell Wall. Edited by Ghuysen, J.M., Hakenbeck, R. Elsevier, Amsterdam, pp. 363-380.
Kreusch, A. and G.E. Schultz (1994). Refined structure of the porin from Rhodopseudomonas blastica and comparison with the porin from Rhodobacter capsulatus. J. Mol. Biol. 243: 891-905.
Moumène, A., I. Marcelino, M. Ventosa, O. Gros, T. Lefrançois, N. Vachiéry, D.F. Meyer, and A.V. Coelho. (2015). Proteomic Profiling of the Outer Membrane Fraction of the Obligate Intracellular Bacterial Pathogen Ehrlichia ruminantium. PLoS One 10: e0116758.
Nikaido, H. (1992). Porins and specific channels of bacterial outer membranes. Mol. Microbiol. 6: 435-442.
Pauptit, R.A., T. Schirmer, J.N. Jansonius, J.P. Rosenbusch, M.W. Parker, A.D. Tucker, D. Tsernoglou, M.S. Weiss, and G.E. Schultz. (1991). A common channel-forming motif in evolutionarily distant porins. J Struct Biol 107: 136-145.
Saxena, K., O.M. Richter, B. Ludwig, and R. Benz. (1997). Molecular cloning and functional characterization of the Paracoccus denitrificans porin. Eur J Biochem 245: 300-306.
Schiltz, E., A. Kreusch, U. Nestel and G.E. Schulz (1991). Primary structure of porin from Rhodobacter capsulatus. Eur. J. Biochem. 199: 587-594.
Schulz, G.E. (1996). Porins: general to specific, native to engineered passive pores. Curr. Opin. Struc. Biol. 6: 485-490.
Weiss, M.S., T. Wacker, J. Weckesser, W. Welte and G.E. Schulz (1990). The three-dimensional structure of porin from Rhodobacter capsulatus at 3 Å resolution. FEBS Lett. 267: 268-272.